A drug

Properties:
* Formula: C9H10ClFN2O4
* Exact mass: 264.0313
* Mol weight: 264.6381

Efficacy:
* Antiviral, Reverse transcriptase inhibitor

Targets:
* HIV-1 reverse transcriptase

Pathways of the targets:
* Viral genome structure (ko03230)
* Viral replication (ko03240)
* Viral life cycle - HIV-1 (ko03250)

This drug is Raluridine (USAN).
KEGG drug D05695
Also called: 935U-83

Classification:
* Antimicrobials > Antivirals > Genome replication inhibitor > HIV reverse transcriptase inhibitor

Cross-references:
* CAS: 119644-22-3
* PubChem: 47207356
* LigandBox: D05695
* NIKKAJI: J322.524K
